Reaction: O2 + 2-Oxoglutarate + Gibberellin A53 <-> CO2 + Succinate + Gibberellin A44 diacid (SABIO-RK)

Triticum aestivum: With 2-oxoglutarate as one donor, and incorporation of one atom of oxygen into each donor (EC 1.14.11), GA20ox1D (O04705). Source: Function and transcript analysis of gibberellin-biosynthetic enzymes in wheat (PMID 16160850).
  2-Oxoglutarate + Gibberellin A53 + O2 => Succinate + CO2 + Gibberellin A44 diacid; rate law Michaelis-Menten; recombinant; pH 7.5; Km(Gibberellin A53) 5.9e-08 ± 1.6e-08 M, Vmax 1.45e-07 ± 6.667e-09 M s^-1